Type: synthetic organic

Targets:
- Plasmodium falciparum cytochrome b (pIC50 7.1; plasmodium falciparum nf54; High-content fluorescence-based image analysis of gametocyte viability throughout a period of 72 hours; PMID 23515079)
- Plasmodium falciparum cytochrome b (pEC50 9.0; plasmodium berghei; Luciferase bioluminescence assay to measure viability of exoerythrocytic forms; PMID 23515079)
- Plasmodium falciparum cytochrome b (pIC50 8.4; plasmodium falciparum tm91c235; [3H]-hypoxanthine incorporation; PMID 23515079)
- Plasmodium falciparum cytochrome b (pIC50 8.6; plasmodium falciparum dd2; SYBR green method, measured at 72h; PMID 23515079)
- Plasmodium falciparum cytochrome b (pIC50 7.0; plasmodium cynomolgi; High-content fluorescence imaging to quantify the number of developing hepatic schizonts in primary rhesus hepatocytes infected with sporozoites from the M strain of P. cynomolgi; PMID 23515079)
- Plasmodium falciparum cytochrome b (pIC50 8.7; plasmodium falciparum d6; SYBR green method, measured at 72h; PMID 23515079)
- Plasmodium falciparum cytochrome b (pIC50 8.7; plasmodium falciparum w2; SYBR green method, measured at 72h; PMID 23515079)
- Plasmodium falciparum cytochrome b (pIC50 8.8; plasmodium falciparum tm90c2b; SYBR green method, measured at 72h; PMID 23515079)
- Plasmodium falciparum cytochrome b (pIC50 8.6; plasmodium falciparum tm90c2b; [3H]-hypoxanthine incorporation; PMID 23515079)
- Plasmodium falciparum cytochrome b (pIC50 8.6; plasmodium falciparum w2; [3H]-hypoxanthine incorporation; PMID 23515079)
- Plasmodium falciparum cytochrome b (pIC50 8.5; plasmodium falciparum d6; [3H]-hypoxanthine incorporation; PMID 23515079)
- Plasmodium falciparum cytochrome b (plasmodium falciparum nf54; Giemsa-stained blood film counts: treated gametocytes did not develop past stage III, even at 0.1 μM, the lowest dose tested; PMID 23515079)

Ligand: ELQ-300